MNXR205043: reaction in the MetaNetX namespace

Reaction: (7Z)-octadec-7-enoyl-CoA + H2O = 4 H(+) + 7Z-octadecenoic acid + CoA
Mass and charge balanced.
Compounds:
- (7Z)-octadec-7-enoyl-CoA (MNXM1554406; hmdb:HMDB0301311), C39H68N7O17P3S, charge 0, SMILES CCCCCCCCCCC=CCCCCCC(=O)SCCNC(=O)CCNC(=O)C(O)C(C)(C)COP(=O)(O)OP(=O)(O)OCC1OC(N2C=NC3=C(N)N=CN=C32)C(O)C1OP(=O)(O)O
- H2O (WATER; mnx:WATER), H2O, charge 0, SMILES [H]O[H]
- H(+) (MNXM1; mnx:PROTON), H, charge 1, SMILES [H+]
- 7Z-octadecenoic acid (MNXM24151; chebi:170099), C18H34O2, charge 0, SMILES CCCCCCCCCC/C=C\CCCCCC(=O)O
- CoA (MNXM727276; chebi:57287), C21H32N7O16P3S, charge -4, SMILES CC(C)(COP(=O)([O-])OP(=O)([O-])OC[C@H]1O[C@@H](N2C=NC3=C2N=CN=C3N)[C@H](O)[C@@H]1OP(=O)([O-])[O-])[C@@H](O)C(=O)NCCC(=O)NCCS

The same reaction in each source database:
- VMH HMR_0272: Water + 7Z-Octadecenoyl Coenzyme A => h + Coenzyme A + 7Z-octadecenoic acid
